7alpha,12alpha-dihydroxy-3-oxo-5beta-cholan-24-oate (Homo sapiens): relations recorded in HumanCyc
Pathway Commons derived these pairs by rule from the database's reactions. Any PMIDs belong to those reactions, and may not test the pair.

7alpha,12alpha-dihydroxy-3-oxo-5beta-cholan-24-oate is produced from cholate.